Pathway figure: Working model for moderate (A) vs
Paper: Severe acute intermittent hypoxia elicits phrenic long-term facilitation by a novel adenosine-dependent mechanism. Nicole L. Nichols, et al. J Appl Physiol (1985). 2012 May 15;112(10):1678-1688. PMC3365407, F6
Text mining of the figure suggests these Homo sapiens genes: GANAB, ATP8A2, NTRK2, BDNF, BDNF-AS, PRB1

Caption: Working model for moderate (A) vs. severe AIH (B)-induced pLTF, a form of phrenic motor facilitation (pMF). A: moderate AIH. 1) During moderate hypoxia, we postulate that classical pLTF is triggered via the “Q” pathway (5-HT2 receptor dependent). The dominant “Q pathway” to pMF during moderate hypoxia likely occurs from new BDNF synthesis and subsequent activation of its high-affinity receptor, mature TrkB. At the same time, activation of A2A receptors (Gs coupled) via adenosine elicits the less dominant “S pathway” to pMF. We suggest that new TrkB synthesis (immature form) within phrenic motor neurons normally results in a constraint on the “Q” pathway during moderate hypoxia. 2) Inhibition of 5HT receptors via methysergide inhibits moderate AIH-induced pMF. 3) MSX-3 spinal delivery inhibits A2A receptors and results in enhanced pMF, most likely as a result of a constraint on the “Q” pathway being relieved. B: severe AIH. 4) During severe hypoxia, we postulate that pMF is triggered via the “S” pathway. The “S” pathway likely occurs from severe AIH causing release of adenosine/ATP from neurons/glia and subsequently activating A2A receptors to cause new TrkB synthesis (immature form) within phrenic motor neurons and elicit pMF. We suggest that at the same time, the “Q” pathway is inhibited due to inhibition from the “S” pathway. 5) MSX-3 spinal delivery before severe AIH inhibits A2A receptors and results in attenuated pMF. 6) Methysergide spinal delivery before severe AIH does not affect severe AIH-induced pMF; thus the “Q” pathway is not constraining the “S” pathway during severe AIH.
